Physiome JSim model: Aconitase_BISEN_0

MODEL NUMBER: 0417 MODEL NAME: Aconitase_BISEN SHORT DESCRIPTION: Modeling the Aconitase reaction. Translated from BISEN generated Matlab model. DETAILED DESCRIPTION: Aconitase (EC 4.2.1.3) Citrate <-> Isocitrate The second reaction in the TCA cycle, which is a two step reaction: dehydration and rehydration.
Model generated from The Biochemical Simulation Environment (BISEN).
SHORTCOMINGS/GENERAL COMMENTS: - Specific inadequacies or next level steps
KEY WORDS: TCA, enzyme, BISEN, Cardiac grid, proton, inorganic phosphate, hydrolysis, magnesium, potassium, Gibbs free energy, thermodynamics, Matlab, Citrate, Isocitrate, aconitase
REFERENCES: J. Vanlier, F. Wu, F. Qi, K. C. Vinnakota, Y. Han, R. K. Dash, F. Yang, D. A. Beard; BISEN: Biochemical Simulation Environment, Bioinformatics, Volume 25, Issue 6, 15 March 2009, Pages 836–837, https://doi.org/10.1093/bioinformatics/btp069
http://virtualrat.org/software/bisen
REVISION HISTORY: Original Author : Christmas Date: 18/mar/12 Revised by: Date: : description of revision
When citing JSim please use this reference: Butterworth E, Jardine BE, Raymond GM, Neal ML, Bassingthwaighte JB. JSim, an open-source modeling system for data analysis [v3; ref status: indexed, http://f1000r.es/3n0] F1000Research 2014, 2:288 (doi: 10.12688/f1000research.2-288.v3)


Rules and equations
- z1_Cit = 1 + Cit_valence^2 - (1 + Cit_valence)^2
- z2_Cit = 4 + Cit_valence^2 - (2 + Cit_valence)^2
- z3_Cit = 1 + Cit_valence^2 - (1 + Cit_valence)^2
- dHKh_Cit = dHKh_Cit0 + dfHpKa_Icorr * z1_Cit
- dHKm_Cit = dHKm_Cit0 + dfHpKa_Icorr * z2_Cit
- pKh_Cit = pKh_Cit0 + pKa_Icorr * z1_Cit + (1 / T + 1 / T0) * dHKh_Cit * 1 / R * 0.434292
- pKm_Cit = pKm_Cit0 + pKa_Icorr * z2_Cit + (1 / T + 1 / T0) * dHKm_Cit * 1 / R * 0.434292
- pKk_Cit = pKk_Cit0 + pKa_Icorr * z3_Cit
- Kh_Cit = 10^(pKh_Cit * (-1))
- Km_Cit = 10^(pKm_Cit * (-1))
- d(Cl)/dt = 0
- I = (1 * H + 4 * Mg + 1 * K + 1 * Cl) * 0.5
- alpha_H = T^2 / 1 * (-1.28466e-05) + T^3 / 1 * 9.90399e-08
- alpha_K = 1.10708 - T / 1 * 0.00154508 + 1e-06 * T^2 / 1 * 5.95584
- Kk_Cit = 10^(pKk_Cit * (-1))
- z1_IsoCit = 1 + IsoCit_valence^2 - (1 + IsoCit_valence)^2
- z2_IsoCit = 4 + IsoCit_valence^2 - (2 + IsoCit_valence)^2
- pKh_IsoCit = pKh_IsoCit0 + pKa_Icorr * z1_IsoCit
- pKm_IsoCit = pKm_IsoCit0 + pKa_Icorr * z2_IsoCit
- Kh_IsoCit = 10^(pKh_IsoCit * (-1))
- Km_IsoCit = 10^(pKm_IsoCit * (-1))
- drG_ACON = drG_Cit0 * (-1) + drG_IsoCit0
- dfH_ACON = dfH_Cit0 * (-1) + dfH_IsoCit0
- Nh_ACON = Cit_valence^2 * (-1) + Cit_valence^2
- drG_ACONIcorr = drG_ACON - drG_Icorr * Nh_ACON * 0.001
- dfH_ACONIcorr = dfH_ACON + dfH_Icorr * Nh_ACON
- P_IsoCit = 1 + H / Kh_IsoCit + Mg / Km_IsoCit
- P_Cit = 1 + H / Kh_Cit + Mg / Km_Cit + K / Kk_Cit
- Keq_ACON = exp(drG_ACONIcorr / RT * (-1000)) * P_IsoCit / P_Cit
- a = Cit
- p = IsoCit
- Vmr = Vmf_ACON * KmP / KmA / Keq_ACON
- J_f = Vmf_ACON * Vmr * a / (KmA * Vmr + Vmr * a + Vmf_ACON / Keq_ACON * p)
- J_ACON = (J_f - Vmf_ACON * Vmr * p / Keq_ACON / (KmA * Vmr + Vmr * a + Vmf_ACON / Keq_ACON * p)) * 60
- pHBpM = H * Cit / Kh_Cit / (Km_Cit * P_Cit^2) * (-1) - H * IsoCit / Kh_IsoCit / (Km_IsoCit * P_IsoCit^2)
- pHBpK = H * Cit / Kh_Cit / (Kk_Cit * P_Cit^2) * (-1)
- pHBpH = (1 + Mg / Km_Cit + K / Kk_Cit) * Cit / (Kh_Cit * P_Cit^2) + (1 + Mg / Km_IsoCit) * IsoCit / (Kh_IsoCit * P_IsoCit^2)
- RTalpha = alpha_K * RT
- pMBpH = Mg * Cit / Km_Cit / (Kh_Cit * P_Cit^2) * (-1) - Mg * IsoCit / Km_IsoCit / (Kh_IsoCit * P_IsoCit^2)
- drG_Icorr = RTalpha * I^0.5 / (1 + I^0.5 * 1.6)
- pMBpK = Mg * Cit / Km_Cit / (Kk_Cit * P_Cit^2) * (-1)
- dfH_Icorr = alpha_H * I^0.5 / (1 + I^0.5 * 1.6) * 1
- pMBpM = (1 + H / Kh_Cit + K / Kk_Cit) * Cit / (Km_Cit * P_Cit^2) + (1 + H / Kh_IsoCit) * IsoCit / (Km_IsoCit * P_IsoCit^2)
- pKa_Icorr = alpha_K * (0.209984 - I^0.5 / (1 + I^0.5 * 1.6)) * 0.434216
- pKBpH = K * Cit / Kk_Cit / (Kh_Cit * P_Cit^2) * (-1)
- dfHpKa_Icorr = alpha_H * (I^0.5 / (1 + I^0.5 * 1.6) - 0.209984)
- pKBpM = K * Cit / Kk_Cit / (Km_Cit * P_Cit^2) * (-1)
- RT = 8.31446 * T
- pKBpK = (1 + H / Kh_Cit + Mg / Km_Cit) * Cit / (Kk_Cit * P_Cit^2)
- a_H = 1 + pHBpH
- a_Mg = 1 + pMBpM
- a_K = 1 + pKBpK
- d(Cit)/dt = J_ACON * (-1) * 0.0166667
- d(IsoCit)/dt = J_ACON * 0.0166667
- d(H)/dt = ((pKBpM * pMBpK - a_Mg * a_K) * Phi_H + (a_K * pHBpM - pHBpK * pKBpM) * Phi_Mg * 60 + (a_Mg * pHBpK - pHBpK * pKBpM) * Phi_K * 60) / Denom * 0.0166667
- d(Mg)/dt = ((a_K * pMBpH - pKBpH * pMBpK) * Phi_H + (pKBpH * pHBpK - a_H * a_K) * Phi_Mg * 60 + (a_H * pMBpK - pHBpK * pMBpH) * Phi_K * 60) / Denom * 0.0166667
- Denom = a_H * pKBpM * pMBpK + a_K * pHBpM * pMBpH + a_Mg * pHBpK * pKBpH - a_Mg * a_K * a_H - pHBpK * pKBpM * pMBpH - pHBpM * pMBpK * pKBpH
- d(K)/dt = ((a_Mg * pKBpH - pKBpM * pMBpH) * Phi_H + (a_H * pKBpM - pKBpH * pHBpM) * Phi_Mg * 60 + (pMBpH * pHBpM - a_H * a_Mg) * Phi_K * 60) / Denom * 0.0166667

Parameters
Vmf_ACON = 0.0001 M/s; Buffer0 = 0; pKk_Cit0 = 0.6; Cit_valence = -3; H0 = 1e-07 M; drG_H = 0; Cl0 = 70 mM; T0 = 298.15 K; dfH_Cit0 = -1515.11 kJ/mol; IsoCit_valence = -3; dfH_H2O = -285.83; Cit M
dHKk_Cit0 = 0; drG_H2O = -237.19; pKm_Cit0 = 3.51; pKh_IsoCit0 = 5.765; Cit0 = 0 mM; IsoCit0 = 0 mM; H_valence = 1; dHKh_IsoCit0 = 0; Phi_K M/s; KmP = 0.000434 M; Phi_H M/min; Cl M
T = 298.15 K; pKh_Cit0 = 5.67; R = 8.31445 J/(mol*K); Phi_Mg M/sec; K0 = 150 mM; dHKm_Cit0 = -8; H2O_valence = 0; K M; KmA = 0.001161 M; Mg0 = 0.001 M; H M; F = 0.096484 kJ/(mol*mV)
pKm_IsoCit0 = 2.625; c0 = 1 M; pKk_IsoCit0 = 0; dHKm_IsoCit0 = 0; dfH_H = 0; drG_IsoCit0 = -1156.04 kJ/mol; dHKh_Cit0 = -1.9; IsoCit M; dfH_IsoCit0 = 0 kJ/mol; J_K = 0 M/sec; drG_Cit0 = -1162.69 kJ/mol; J_H = 0 M/min
dHKk_IsoCit0 = 0; J_Mg = 0 M/sec; Mg M

Initial assignments
- Cl = Cl0 * 0.001
- Cit = Cit0 * 0.001
- IsoCit = IsoCit0 * 0.001
- H = H0
- Mg = Mg0
- K = K0 * 0.001